Curated chemical-gene interactions, Comparative Toxicogenomics Database
Organism: Blattella germanica

The compound results in decreased activity of protein:
- ACHE (PMID 20109441)

Compound: methanethiosulfonate (MeSH C074502)
